Caption: a. BBB ‘sealing’ effect and direct vasculoprotection: Beneficial cytoprotective activities of APC and its cytoprotective-selective variants involve direct effects on endothelial cells that require the cellular receptors EPCR and PAR-1 and EPCR-dependent PAR1-mediated cross-activation of sphingosine 1-phosphate receptor 1 (S1P1). Cross-activation of S1P1 activates Rac1 leading to Rac1-dependent stabilization of the cytoskeleton, which results in enhanced integrity of the endothelial membranes (right). APC also suppresses NF-kB-dependent transcriptional activation of MMP-9 which in turn blocks degradation of the BBB basement membrane, thereby preventing intracerebral bleeding (middle right). By controlling Nf-κB nuclear translocation, APC blocks expression of pro-inflammatory cytokines, thereby limiting neuroinflammation (middle left). By activating PAR-1 in a EPCR-dependent manner, APC suppresses the pro-apoptotic p53 transcription factor and p53-dependent transcription of Bax (not shown) and directly upregulates anti-apoptotic Bcl-2 (not shown), which results in blockade of caspase-9 activation and controls the intrinsic apoptotic pathway (middle left). APC can also block the extrinsic apoptotic pathway and caspase-8 activation (left). b. Direct neuronal protection: APC and its cytoprotective cell signaling variants act through PAR-1 and PAR-3 to inhibit p53 activation in injured neurons resulting in blockade of caspase-9-dependent intrinsic apoptotic pathway (left) and caspase-8-dependent extrinsic apoptotic pathway (right). APC also blocks nuclear transport of the transcription factor, Sp1, through phosphorylation of cytoplasmic Sp1 resulting in transcriptional suppression of mutant SOD1 (mSOD1) expression in motor neurons in a mouse ALS model (middle). c. Anti-inflammatory activity: In SOD1 mutant mice, APC and its cell signaling variants downregulate mSOD1 expression though PAR-1 and the downstream mechanisms as noted in panel b. This suppresses microglia activation resulting in reduced number of activated microglia as well as blockade of inflammatory cytokine production from microglia (right). On the left is shown that APC blocks NF-κB activation in microglia providing another anti-inflammatory pathway mediated by a blockade of NF-kB-dependent transcriptional expression of different pro-inflammatory cytokines as noted above in a. for endothelial cells.
Paper: CYTOPROTECTIVE PROTEIN C PATHWAYS AND IMPLICATIONS FOR STROKE AND NEUROLOGICAL DISORDERS. Berislav V. Zlokovic, et al. Trends Neurosci. ;34(4):198-209. PMC3491752, Figure 3
Pathway figure: CYTOPROTECTIVE PROTEIN C PATHWAYS AND IMPLICATIONS FOR STROKE AND NEUROLOGICAL DISORDERS
